solute carrier family 25, member 42
KEGG ortholog K15085
Symbol: SLC25A42

[Diseases]
- Recurrent metabolic crises with variable encephalomyopathic features (H02701)

[Functional classification]
- KEGG Orthology (KO) > Brite Hierarchies > Protein families: signaling and cellular processes > Transporters
- Transporters > Solute carrier family (SLC) > SLC25: Mitochondrial carrier

[Genes in model organisms]
- Homo sapiens (human): SLC25A42
- Mus musculus (house mouse): Slc25a42
- Drosophila melanogaster (fruit fly): DPCoAC
- Caenorhabditis elegans (nematode): slc-25A42
- Rattus norvegicus (rat): Slc25a42
- Danio rerio (zebrafish): slc25a42

[Cross-references]
- TC: 2.A.29.12.2

[References]
- Fiermonte G et al. A novel member of solute carrier family 25 (SLC25A42) is a transporter of coenzyme A and adenosine 3',5'-diphosphate in human mitochondria. J Biol Chem 284:18152-9 (2009) doi:10.1074/jbc.M109.014118
